UMP biosynthesis via salvage pathway in Burkholderia vietnamiensis (strain G4 / LMG 22486) (Burkholderia cepacia (strain R1808))

Class: Pyrimidine metabolism

Sub-pathway: UMP from uracil
Step 1 of 1: Uracil phosphoribosyltransferase, gene upp (Bcep1808_2378), UniProt A4JGH4, EC 2.4.2.9
  UMP + diphosphate = 5-phospho-alpha-D-ribose 1-diphosphate + uracil [RHEA:13017]
  Cofactors: Mg(2+)
  Regulation: Allosterically activated by GTP.
  Evidence for the pathway: by sequence model
